Insights Into Vascular Anomalies, Cancer, and Fibroproliferative Conditions: The Role of Stem Cells and the Renin-Angiotensin System
Insights Into Vascular Anomalies, Cancer, and Fibroproliferative Conditions: The Role of Stem Cells and the Renin-Angiotensin System. Ethan J. Kilmister, et al. Front Surg. 2022;9:868187. PMC9091963, F9

A proposed model of keloid disorder showing embryonic stem cell (ESC)-like cells within keloid-associated lymphoid tissues (KALTs), regulated by a microenvironmental niche with resultant proliferation and accumulation of fibroblasts and myofibroblasts in the keloid lesion (KL) via a mesenchymal stem cell intermediate through an endothelial-to-mesenchymal transition (endoMT). The renin-angiotensin system (RAS) plays a central role in the microenvironmental niche with complex interactions with the immune system/inflammation, vitamin D, vitamin D deficiency (VDD), vitamin D receptor (VDR), and hypertension. VDD which is caused by reduced sunlight/UVB radiation, and leads to increased RAS activity and the resultant hypertension. VDD also directly leads to hypertension. Increased RAS activity also activates the immune system. The complex interactions between these elements lead to activation of various pro-fibroproliferative signaling pathways leading to generation of fibroblasts and myofibroblasts. Hypertension has a direct pro-fibroproliferative effect and contributes to the conducive microenvironment for the ESC-like cells within the KALTs. VDD increases RAS activity, with activation of the immune system/inflammation leading to an altered microenvironmental niche via the IL-6 and IL-17 axis. This increased RAS activity activates TGF-β/Smad signaling to promote EndoMT. Binding of vitamin D to VDR results in a genomic effect which counteracts the pro-fibroproliferative signaling pathways. VDR transcriptional activity inhibits keloid fibroblast proliferation. VDR transcriptional activity also inhibits the pro-fibroproliferative TGF-β/Smad signaling pathway, down-regulates genes for EndoMT, and so may influence the formation of fibroblasts and myofibroblasts within KLs. ECM, extracellular matrix; TGF-β, transforming growth factor-β; MMP-1, matrix metalloproteinase-1; TIMP-1, tissue inhibitor of metalloproteinase-1; IL, interleukin; UVB, ultraviolet B; VEGF, vascular endothelial growth factor. “+” signifies a positive effect; “–” signifies a negative effect. For further information refer to “The Role of the Renin-Angiotensin System and Vitamin D in Keloid Disorder — A Review” (). Reproduced with permission from Frontiers in Surgery ().

Text mining of the figure suggests these Homo sapiens genes: MMP1, VDR, SELL
Text mining of the figure suggests these Mus musculus genes: ras, Vdr, Sell
